Organism: Mycobacterium avium (strain 104)

Member: Maltokinase, gene mak (MAV_5185), UniProt A0QN14, EC 2.7.1.175
  D-maltose + ATP = alpha-maltose 1-phosphate + ADP + H(+) [RHEA:31915]

Pathway: glycogen biosynthesis (glycan biosynthesis) in Mycobacterium avium (strain 104).
